Porphobilinogen (cpd00689) in ModelSEED biochemistry

formula C10H13N2O4, charge -1, mass 225.0; SMILES [NH3+]Cc1[nH]cc(CCC(=O)[O-])c1CC(=O)[O-]; InChIKey QSHWIQZFGQKFMA-UHFFFAOYSA-M

Synonyms: 3-[5-(azaniumylmethyl)-4-(carboxylatomethyl)-1H-pyrrol-3-yl]propanoate; porphobilinogen anion

KEGG C00931; MetaCyc PORPHOBILINOGEN; ChEBI 58126; BiGG ppbng

Formed in:
- 2 5-Aminolevulinate => 2 H2O + H+ + Porphobilinogen (rxn00029, EC 4.2.1.24)
Consumed in:
- H2O + 4 Porphobilinogen => 4 NH3 + Hydroxymethylbilane (rxn00060, EC 2.5.1.61, 4.3.1.8)
- Porphobilinogen => 2 5-Aminolevulinate (rxn30749)
- Porphobilinogen + a holo-[hydroxymethylbilane synthase] <=> NH3 + a holo [hydroxymethylbilane synthase] ES intermediate (rxn58474)
- Porphobilinogen + a [hydroxymethylbilane synthase] ES2 intermediate <=> NH3 + a [hydroxymethylbilane synthase] ES3 intermediate (rxn58856)
- Porphobilinogen + a holo [hydroxymethylbilane synthase] ES intermediate <=> NH3 + a [hydroxymethylbilane synthase] ES2 intermediate (rxn59724)
- Porphobilinogen + a [hydroxymethylbilane synthase] ES3 intermediate <=> NH3 + a [hydroxymethylbilane synthase] ES4 intermediate (rxn59872)